Pathway figure: Prediction of Cysteine biosynthesis pathways according to the metabolic annotation of P
Paper: Genome-wide sequencing and metabolic annotation of Pythium irregulare CBS 494.86: understanding Eicosapentaenoic acid production. Bruna S. Fernandes, et al. BMC Biotechnol. 2019;19:41. PMC6598237, F6

Caption: Prediction of Cysteine biosynthesis pathways according to the metabolic annotation of P. irregulare CBS 494.86. Detailed legend: The black arrows represent cystathionine (CT) pathway, the most probable pathway applied by P irregulare CBS 494.86 according to its metabolic annotation; red arrows represent the O-acetylserine (OAS) pathway
